Candidate Homo sapiens genes, from OCR of the figure and alias matching: PDHX, DLAT, PDHB, HCCS, HPR, PDHA1, DLD, PDHA2, PAEP

Caption: A hypothetical ananplerotic pathway for glycolate/glyoxylate in relation to oxalate formation. Glycolate/glyoxylate is produced during photorespiration (red arrows) or can be compensated via ananplerotic reactions related to the glyoxylate cycle (blue arrows). PEPC, PEP carboxylase; PDH, pyruvate dehydrogenase; MDH, malate dehydrogenase; GR, glyoxylate reductase; GGAT, Glu:glyoxylate aminotransferase; SHMT, Ser hydroxymethyltransferase; OAA, oxaloacetate; RuBP, ribulose-1,5-bisphosphate; 2PG, 2-phosphoglycolate; C1-THF, C1-tetrahydrofolate; OH-pyruvate, hydroxypyruvate; 3PGA, 3-phosphoglycerate.
Paper: Glyoxylate rather than ascorbate is an efficient precursor for oxalate biosynthesis in rice. Le Yu, et al. J Exp Bot. 2010 Jun;61(6):1625-1634. PMC2914580, F7
Pathway figure: A hypothetical ananplerotic pathway for glycolate/glyoxylate in relation to oxalate formation
